Reaction: hexanoyl-[acp]:NADP+ trans-2-oxidoreductase
KEGG reaction R04956

[Equation]
Hexanoyl-[acp] + NADP+ <=> trans-Hex-2-enoyl-[acp] + NADPH + H+

[Compounds]
* NADPH (C00005, C21H30N7O17P3)
* NADP+ (C00006, C21H29N7O17P3)
* H+ (C00080, H)
* trans-Hex-2-enoyl-[acp] (C05748, C6H9OSR)
* Hexanoyl-[acp] (C05749, C6H11OSR)

[Substrate-product pairs]
* NADPH / NADP+ (RC00001)
* trans-Hex-2-enoyl-[acp] / Hexanoyl-[acp] (RC00052)

[Pathways]
* Fatty acid biosynthesis (map00061)
* Metabolic pathways (map01100)
* Fatty acid metabolism (map01212)

[Modules]
* Fatty acid biosynthesis, elongation (M00083)

[Enzymes]
* enoyl-[acyl-carrier-protein] reductase (NADPH, Si-specific) (EC 1.3.1.10)
* enoyl-[acyl-carrier-protein] reductase (NADPH) (EC 1.3.1.104)
* enoyl-[acyl-carrier-protein] reductase (NADPH, Re-specific) (EC 1.3.1.39)
* fatty-acid synthase system (EC 2.3.1.85)
* fatty-acyl-CoA synthase system (EC 2.3.1.86)
* (EC 1.3.1.-)

[Orthologs]
* enoyl-[acyl-carrier protein] reductase I (fabI, K00208): Arabidopsis MOD1; E. coli fabI
* fatty acid synthase, animal type (FASN, K00665): human FASN
* fatty acid synthase subunit beta, fungi type (FAS1, K00668): budding yeast FAS1
* mitochondrial enoyl-[acyl-carrier protein] reductase / trans-2-enoyl-CoA reductase (MECR, NRBF1, K07512): human MECR; budding yeast ETR1; Arabidopsis AT3G45770
* enoyl-[acyl-carrier protein] reductase III (fabL, K10780)
